Clarithromycin Action Pathway
Source: PathBank, through Pathway Commons. Organism: Homo sapiens.
These relations were computed from reaction records, so a cited paper may support only one of the underlying steps.

Binary relations derived from the pathway's reactions:
ATP is used to produce adenosine 5'-monophosphate, diphosphate(4-).

Genes (0): 
Small molecules (3): ATP; adenosine 5'-monophosphate; diphosphate(4-)